# C6a-C7x:O6a+*-*+O7x:C1c+O6a-C1y+O6a; N1a-N1b:*-C5a:C1c-C1y; O1a-O7x:*-C7x:C1b-C1x
KEGG reaction class RC03046 (atom-type changes at the reaction centre, the different atoms and the matched atoms)

## Substrate-product pairs
- L-Serine / Enterochelin

## Reactions
- 6 ATP + 3 2,3-Dihydroxybenzoate + 3 L-Serine <=> Enterochelin + 6 AMP + 6 Diphosphate (R07644)

## Orthologs
- bifunctional isochorismate lyase / aryl carrier protein [EC:3.3.2.1 6.3.2.14] (K01252)
- enterobactin synthetase component D / holo-[acyl-carrier protein] synthase [EC:6.3.2.14 2.7.8.7] (K02362)
- 2,3-dihydroxybenzoate---[aryl-carrier protein] ligase [EC:6.3.2.14 6.2.1.71] (K02363)
- L-serine---[L-seryl-carrier protein] ligase [EC:6.3.2.14 6.2.1.72] (K02364)
